Potato steroidal glycoalkaloid biosynthetic pathway
Sequence Diversity in Coding Regions of Candidate Genes in the Glycoalkaloid Biosynthetic Pathway of Wild Potato Species. Norma C. Manrique-Carpintero, et al. G3 (Bethesda). 2013 Sep;3(9):1467-1479. PMC3755908, F1

Potato steroidal glycoalkaloid biosynthetic pathway. Gradient line arrows indicate steps with multiple enzymatic reactions. Solid fill arrows represent specific reactions with the abbreviation of the gene catalyzing the reaction indicated in the adjacent box in italic. HMGR, 3-hydroxy-3-methylglutaryl coenzyme A reductase; SQS, squalene synthase; SQE, squalene epoxidase; LAS, lanosterol synthase; CAS, cycloartenol synthase; SGT1, solanidine galactosyltransferase; and SGT2, solanidine glucosyltransferase. Brassinosteroids and stigmasterol are the other products of sterol biosynthesis in addition to cholesterol.
